Schematic representation of the main pathway of O-acetyl-GD2 ganglioside biosynthesis
Targeting O-Acetyl-GD2 Ganglioside for Cancer Immunotherapy. Julien Fleurence, et al. J Immunol Res. 2017;2017:5604891. PMC5244029, Figure 2

Schematic representation of the main pathway of O-acetyl-GD2 ganglioside biosynthesis. GD2 ganglioside is synthesized by the action of N-acetyl-galactosyltransferase I, which transfers N-acetyl-galactosaminyl residue from UDP-N-acetyl-galactosamine to GD3 []. GD2 can be also formed by the action of alpha 2–8 sialyltransferase II, which transfers a sialic acid residue from CMP-sialic acid to GM2 []. After synthesis, GD2 can be converted into either GD1b or GT2. GD1b is formed by the action of galactosyltransferase II that transfers a galactose residue from UDP-galactose to GD2. GT2 is synthesized by the action of sialyltransferase III that transfers a sialic acid residue from CMP-sialic acid to GD2. Then, the O-acetyl group addition occurs in a postsynthetic fashion []. Thus, O-acetyl-GD2 can be synthesized either by the action of sialate-O-acetyltransferase, which transfers the O-acetyl group to GD2, or by the action of N-acetyl-galactosyltransferase I, which transfers N-acetyl-galactosaminyl residue from UDP-N-acetyl-galactosamine to O-acetyl-GD3. Cer, ceramide; GlcCer, glucosylceramide; LacCer, lactosylceramide; Gal, galactose; Glc, glucose; GalNAc, N-acetylgalactosamine; Neu5Ac, N-acetylneuraminic acid; Glc T, glucosyltransferase; Gal T, galactosyltransferase; ST, sialyltransferase; GalNacT, N-acetyl-galactosaminyltransferase; CASD 1, Cas 1 domain containing 9(7)-O-acetyl transferase.
